Automatic matches of the figure's words to Homo sapiens gene names (unchecked): NGF, IRF6, NTRK1, TLR4, AKT1, AKT2, AKT3, NFKB1, GSK3A, GSK3B

Caption: TrkA activation promotes anti-inflammatory pathways. In human monocytes the expression of TrkA is enhanced when TLR4 is activated. Auto-phosphorylation of TrkA induced by NGF binding activates intracellular pathways that influence the downstream signaling of TLR4. The NGF-induced phosphorylation of Akt inhibits NF-κB translocation in the nucleus. The inhibitory phosphorylation of GSK3 induced by Akt further prevents NF-κB activation, and the NF-κB-dependent transcription of pro-inflammatory cytokine genes. Concomitantly, NGF activation of the PI3K/Akt pathway induces the expression of IL-10 and IL-1 receptor antagonist (IL-1ra), promoting a net anti-inflammatory effect. Black bold arrow shows dimerization of NGF and binding to TrkA. Red and green bold arrows show respectively decrease and increase of cytokine levels. Black slim arrows and black T bar show respectively activation and inhibition of molecular pathways. Dotted line arrow show nuclear translocation.
Paper: NGF and Its Receptors in the Regulation of Inflammatory Response. Gaetana Minnone, et al. Int J Mol Sci. 2017 May;18(5):1028. PMC5454940, F2
Pathway figure: TrkA activation promotes anti-inflammatory pathways
